# nuclear factor NF-kappa-B p105 subunit
KEGG ortholog K02580
Symbol: NFKB1

## Pathways
* Antifolate resistance (map01523)
* MAPK signaling pathway (map04010)
* Ras signaling pathway (map04014)
* cAMP signaling pathway (map04024)
* Chemokine signaling pathway (map04062)
* NF-kappa B signaling pathway (map04064)
* HIF-1 signaling pathway (map04066)
* Sphingolipid signaling pathway (map04071)
* PI3K-Akt signaling pathway (map04151)
* Apoptosis (map04210)
* Longevity regulating pathway (map04211)
* Cellular senescence (map04218)
* Osteoclast differentiation (map04380)
* Cadherin signaling (map04519)
* Neutrophil extracellular trap formation (map04613)
* Toll-like receptor signaling pathway (map04620)
* NOD-like receptor signaling pathway (map04621)
* RIG-I-like receptor signaling pathway (map04622)
* Cytosolic DNA-sensing pathway (map04623)
* Toll and Imd signaling pathway (map04624)
* C-type lectin receptor signaling pathway (map04625)
* IL-17 signaling pathway (map04657)
* Th1 and Th2 cell differentiation (map04658)
* Th17 cell differentiation (map04659)
* T cell receptor signaling pathway (map04660)
* B cell receptor signaling pathway (map04662)
* TNF signaling pathway (map04668)
* Neurotrophin signaling pathway (map04722)
* Prolactin signaling pathway (map04917)
* Adipocytokine signaling pathway (map04920)
* Relaxin signaling pathway (map04926)
* Insulin resistance (map04931)
* Non-alcoholic fatty liver disease (map04932)
* AGE-RAGE signaling pathway in diabetic complications (map04933)
* Alcoholic liver disease (map04936)
* Alzheimer disease (map05010)
* Pathways of neurodegeneration - multiple diseases (map05022)
* Cocaine addiction (map05030)
* Epithelial cell signaling in Helicobacter pylori infection (map05120)
* Pathogenic Escherichia coli infection (map05130)
* Shigellosis (map05131)
* Salmonella infection (map05132)
* Pertussis (map05133)
* Legionellosis (map05134)
* Yersinia infection (map05135)
* Leishmaniasis (map05140)
* Chagas disease (map05142)
* Toxoplasmosis (map05145)
* Amoebiasis (map05146)
* Tuberculosis (map05152)
* Hepatitis C (map05160)
* Hepatitis B (map05161)
* Measles (map05162)
* Human cytomegalovirus infection (map05163)
* Influenza A (map05164)
* Human papillomavirus infection (map05165)
* Human T-cell leukemia virus 1 infection (map05166)
* Kaposi sarcoma-associated herpesvirus infection (map05167)
* Herpes simplex virus 1 infection (map05168)
* Epstein-Barr virus infection (map05169)
* Human immunodeficiency virus 1 infection (map05170)
* Coronavirus disease - COVID-19 (map05171)
* Pathways in cancer (map05200)
* Transcriptional misregulation in cancer (map05202)
* Viral carcinogenesis (map05203)
* MicroRNAs in cancer (map05206)
* Chemical carcinogenesis - receptor activation (map05207)
* Chemical carcinogenesis - reactive oxygen species (map05208)
* Pancreatic cancer (map05212)
* Prostate cancer (map05215)
* Chronic myeloid leukemia (map05220)
* Acute myeloid leukemia (map05221)
* Small cell lung cancer (map05222)
* PD-L1 expression and PD-1 checkpoint pathway in cancer (map05235)
* Inflammatory bowel disease (map05321)
* Diabetic cardiomyopathy (map05415)
* Lipid and atherosclerosis (map05417)
* Fluid shear stress and atherosclerosis (map05418)

## Diseases
* Common variable immunodeficiency (H00088)

## Functional classification
* KEGG Orthology (KO) > Brite Hierarchies > Protein families: genetic information processing > Transcription factors
* Transcription factors > Eukaryotic type > beta-Scaffold factors with minor groove contacts > RHR (Rel homology region) Rel/Ankyrin

## Genes in model organisms
* Homo sapiens (human): NFKB1
* Mus musculus (house mouse): Nfkb1
* Drosophila melanogaster (fruit fly): Rel
* Rattus norvegicus (rat): Nfkb1
* Danio rerio (zebrafish): nfkb1

## References
* Kieran M et al. The DNA binding subunit of NF-kappa B is identical to factor KBF1 and homologous to the rel oncogene product. Cell 62:1007-18 (1990) PMID:2203531
* Beinke S et al. Lipopolysaccharide activation of the TPL-2/MEK/extracellular signal-regulated kinase mitogen-activated protein kinase cascade is regulated by IkappaB kinase-induced proteolysis of NF-kappaB1 p105. Mol Cell Biol 24:9658-67 (2004) doi:10.1128/MCB.24.21.9658-9667.2004
